RHEA:61176: quercetin 3-O-beta-D-glucosyl-(1->2)-beta-D-glucoside + (E)-caffeoyl-CoA = quercetin 3-O-[(6-O-[(E)-caffeoyl]-beta-D-glucosyl)-(1->2)-beta-D-glucoside] + CoA + H(+)

Left side:
- quercetin 3-O-beta-D-glucosyl-(1->2)-beta-D-glucoside [quercetin 3-O-β-D-glucosyl-(1→2)-β-D-glucoside(1−)]: CHEBI:144438; formula C27H29O17, charge -1; SMILES O=c1c(O[C@@H]2O[C@H](CO)[C@@H](O)[C@H](O)[C@H]2O[C@@H]2O[C@H](CO)[C@@H](O)[C@H](O)[C@H]2O)c(-c2ccc(O)c(O)c2)oc2cc([O-])cc(O)c12
- (E)-caffeoyl-CoA [trans-caffeoyl-CoA(4−)]: CHEBI:87136; formula C30H38N7O19P3S, charge -4; SMILES CC(C)(COP(=O)([O-])OP(=O)([O-])OC[C@H]1O[C@@H](n2cnc3c(N)ncnc32)[C@H](O)[C@@H]1OP(=O)([O-])[O-])[C@@H](O)C(=O)NCCC(=O)NCCSC(=O)/C=C/c1ccc(O)c(O)c1
Right side:
- quercetin 3-O-[(6-O-[(E)-caffeoyl]-beta-D-glucosyl)-(1->2)-beta-D-glucoside] [quercetin 3-O-[(6-O-caffeoyl-β-D-glucosyl)-(1→2)-β-D-glucoside](2−)]: CHEBI:144440; formula C36H34O20, charge -2; SMILES O=C(/C=C/c1ccc(O)c(O)c1)OC[C@H]1O[C@@H](O[C@H]2[C@H](Oc3c(-c4ccc(O)c(O)c4)oc4cc([O-])cc([O-])c4c3=O)O[C@H](CO)[C@@H](O)[C@@H]2O)[C@H](O)[C@@H](O)[C@@H]1O
- CoA [coenzyme A(4−)]: CHEBI:57287; formula C21H32N7O16P3S, charge -4; SMILES CC(C)(COP(=O)([O-])OP(=O)([O-])OC[C@H]1O[C@@H](n2cnc3c(N)ncnc32)[C@H](O)[C@@H]1OP(=O)([O-])[O-])[C@@H](O)C(=O)NCCC(=O)NCCS
- H(+) [hydron]: CHEBI:15378; formula H, charge 1; SMILES [H+]
Reaction SMILES (left to right): O=C1C(O[C@@H]2O[C@H](CO)[C@@H](O)[C@H](O)[C@H]2O[C@@H]2O[C@H](CO)[C@@H](O)[C@H](O)[C@H]2O)=C(C2=CC=C(O)C(O)=C2)OC2=C1C(O)=CC([O-])=C2.CC(C)(COP(=O)([O-])OP(=O)([O-])OC[C@H]1O[C@@H](N2C=NC3=C2N=CN=C3N)[C@H](O)[C@@H]1OP(=O)([O-])[O-])[C@@H](O)C(=O)NCCC(=O)NCCSC(=O)/C=C/C1=CC(O)=C(O)C=C1>>O=C(/C=C/C1=CC=C(O)C(O)=C1)OC[C@H]1O[C@@H](O[C@H]2[C@H](O/C3=C(\C4=CC=C(O)C(O)=C4)OC4=C(C3=O)C([O-])=CC([O-])=C4)O[C@H](CO)[C@@H](O)[C@@H]2O)[C@H](O)[C@@H](O)[C@@H]1O.CC(C)(COP(=O)([O-])OP(=O)([O-])OC[C@H]1O[C@@H](N2C=NC3=C2N=CN=C3N)[C@H](O)[C@@H]1OP(=O)([O-])[O-])[C@@H](O)C(=O)NCCC(=O)NCCS.[H+]
Status: approved, chemically balanced.

Literature: PMID:29967287
